Compound: 11alpha-Hydroxy-5beta-pregnane-3,20-dione
KEGG compound C15355

Properties
  Formula: C21H32O3
  Exact mass: 332.2351
  Mol weight: 332.477

Cross-references
  PubChem: 17396352
  ChEBI: 79857
  NIKKAJI: J128.948I
